MetaCyc pathway: dehydroscoulerine biosynthesis

3 reactions in ModelSEED biochemistry, ordered through shared intermediates.

1. rxn02710 | (S)-Reticuline:oxygen oxidoreductase (methylene-bridge-forming) | O2 + (+)-Reticuline => H2O2 + H+ + (S)-Scoulerine | EC 1.21.3.3
2. rxn21195 | reticuline oxidase | FAD + (S)-Scoulerine <=> 2 H+ + FADH2 + dehydroscoulerine | EC 1.21.3.-
3. rxn43634 | reticuline oxidase | 2 O2 + (S)-Scoulerine => 2 H2O2 + dehydroscoulerine | EC 1.21.3.-

Classes: Isoquinoline and Benzylisoquinoline Alkaloid Biosynthesis; Alkaloid Biosynthesis; Nitrogen-Containing Secondary Compound Biosynthesis; Secondary Metabolite Biosynthesis